mymx (ZFIN:ZDB-GENE-141216-172)
Organism: Danio rerio
Type: Gene Ontology causal activity model

Annotated activities:
- mymx acts causally upstream of or within myoblast fusion [PMID 29078404]